Enzyme: DNA ligase (ATP or NAD+)
EC 6.5.1.6
Class: Ligases > Forming phosphoric-ester bonds > Ligases that form phosphoric-ester bonds (only sub-subclass identified to date)
Systematic name: poly(deoxyribonucleotide)-3'-hydroxyl:5'-phospho-poly(deoxyribonucleotide) ligase (ATP or NAD+)

Reaction
(1) ATP + (deoxyribonucleotide)n-3'-hydroxyl + 5'-phospho-(deoxyribonucleotide)m = (deoxyribonucleotide)n+m + AMP + diphosphate (overall reaction)
(1a) ATP + [DNA ligase]-L-lysine = 5'-adenosyl [DNA ligase]-Nepsilon-phosphono-L-lysine + diphosphate
(1b) 5'-adenosyl [DNA ligase]-Nepsilon-phosphono-L-lysine + 5'-phospho-(deoxyribonucleotide)m = 5'-(5'-diphosphoadenosine)-(deoxyribonucleotide)m + [DNA ligase]-L-lysine
(1c) (deoxyribonucleotide)n-3'-hydroxyl + 5'-(5'-diphosphoadenosine)-(deoxyribonucleotide)m = (deoxyribonucleotide)n+m + AMP
(2) NAD + (deoxyribonucleotide)n-3'-hydroxyl + 5'-phospho-(deoxyribonucleotide)m = (deoxyribonucleotide)n+m + AMP + beta-nicotinamide D-nucleotide (overall reaction)
(2a) NAD + [DNA ligase]-L-lysine = 5'-adenosyl [DNA ligase]-Nepsilon-phosphono-L-lysine + beta-nicotinamide D-nucleotide
(2b) 5'-adenosyl [DNA ligase]-Nepsilon-phosphono-L-lysine + 5'-phospho-(deoxyribonucleotide)m = 5'-(5'-diphosphoadenosine)-(deoxyribonucleotide)m + [DNA ligase]-L-lysine
(2c) (deoxyribonucleotide)n-3'-hydroxyl + 5'-(5'-diphosphoadenosine)-(deoxyribonucleotide)m = (deoxyribonucleotide)n+m + AMP

Reactions in KEGG
ATP + DNA(n) + 5'-Phospho-DNA(m) <=> AMP + Diphosphate + DNA(n+m) (R00381)
NAD+ + DNA(n) + 5'-Phospho-DNA(m) <=> AMP + Nicotinamide D-ribonucleotide + DNA(n+m) (R00382)

Substrates
ATP; (deoxyribonucleotide)n-3'-hydroxyl; 5'-phospho-(deoxyribonucleotide)m; [DNA ligase]-L-lysine; 5'-adenosyl [DNA ligase]-Nepsilon-phosphono-L-lysine; 5'-(5'-diphosphoadenosine)-(deoxyribonucleotide)m; NAD

Products
(deoxyribonucleotide)n+m; AMP; diphosphate; 5'-adenosyl [DNA ligase]-Nepsilon-phosphono-L-lysine; 5'-(5'-diphosphoadenosine)-(deoxyribonucleotide)m; [DNA ligase]-L-lysine; beta-nicotinamide D-nucleotide

Comment
The enzymes from the archaea Thermococcus fumicolans and Thermococcus onnurineus show high activity with either ATP or NAD+, and significantly lower activity with TTP, GTP, and CTP. The enzyme catalyses the ligation of DNA strands with 3'-hydroxyl and 5'-phosphate termini, forming a phosphodiester and sealing certain types of single-strand breaks in duplex DNA. Catalysis occurs by a three-step mechanism, starting with the activation of the enzyme by ATP or NAD+, forming a phosphoramide bond between adenylate and a lysine residue. The adenylate group is then transferred to the 5'-phosphate terminus of the substrate, forming the capped structure 5'-(5'-diphosphoadenosine)-[DNA]. Finally, the enzyme catalyses a nucleophilic attack of the 3'-OH terminus on the capped terminus, which results in formation of the phosphodiester bond and release of the adenylate. Different from EC 6.5.1.1, DNA ligase (ATP), EC 6.5.1.2, DNA ligase (NAD+) and EC 6.5.1.7, DNA ligase (ATP, ADP or GTP).

Orthologs
DNA ligase 1 (LIG1, K10747): human LIG1; budding yeast CDC9; Arabidopsis LIG1, AT1G49250

History
EC 6.5.1.6 created 2014, modified 2016

References
Rolland JL et al. Characterization of a thermophilic DNA ligase from the archaeon Thermococcus fumicolans. FEMS Microbiol Lett 236:267-73 (2004) PMID:15251207
Kim YJ et al. Cloning, expression, and characterization of a DNA ligase from a hyperthermophilic archaeon Thermococcus sp. Biotechnol Lett 28:401-7 (2006) PMID:16614906
